Curated chemical-gene interactions, Comparative Toxicogenomics Database
Organism: organism not stated

Interactions in context:
- [CYP2C8 protein modified form co-treated with FDX1 protein co-treated with FDXR protein] results in increased abundance of the compound (PMID 25160618)

Compound: 20-hydroxy-5,8,11,14-eicosatetraenoic acid (MeSH C055987)
